MNXR197850: scytalone dehydratase

Reaction: 1,3,8-naphthalenetriol (MNXM1371563) + H2O (WATER) = Scytalone (MNXM2281)
Mass and charge balanced.
Compounds:
- 1,3,8-naphthalenetriol (MNXM1371563; metacycM:TRINAPHTAL-CPD), C10H8O3, charge 0, SMILES OC1=CC2=CC(O)=CC(O)=C2C=C1
- H2O (WATER; mnx:WATER), H2O, charge 0, SMILES [H]O[H]
- Scytalone (MNXM2281; keggC:C00779), C10H10O4, charge 0, SMILES O=C1C[C@@H](O)CC2=CC(O)=CC(O)=C12
EC numbers: 4.2.1.94 (scytalone dehydratase)

The same reaction in each source database:
- MetaCyc SCYTALONE-DEHYDRATASE-RXN: scytalone => 1,3,8-naphthalenetriol + H2O
